Pathway figure: CD147 plays an important role in a variety of cells and tissues regardless of health or disease
Paper: The Biological Function and Clinical Utilization of CD147 in Human Diseases: A Review of the Current Scientific Literature. Lijuan Xiong, et al. Int J Mol Sci. 2014 Oct;15(10):17411-17441. PMC4227170, F2
Automatic matches of the figure's words to Homo sapiens gene names (unchecked): TNF, ABCG2, EGFR, NDUFA13, CD44, GC

Caption: CD147 plays an important role in a variety of cells and tissues regardless of health or disease. (A) T cell-mediated immune response; (1) The regulatory role of CD147; (2) The “negative” regulatory role of CD147 as shown by CD147 knockdown (KD), leading to increased T cell proliferation; (3) CD147 regulates the ABCG2-driven transport of methotrexate; (B) Regulating the expression, dimerization and drug transporter function of ABCG2; (4) CD147–ABCG2 complex on the lymphoma cell membrane; (5) CD147 and ABCG2 mediate multidrug resistance in breast cancer (BC); (6) EGFR promotes multidrug resistance; (7) CD147, CD44 and EGFR signaling pathways cooperate to regulate invasiveness; (8) The phospholipase A2- and 5-lipoxygenase-catalyzed pathway and CD147 stimulate fibroblast MMP-2 release; (C) Tumor cell-Mφ interactions promote angiogenesis; (9) CD147 enhances the monocytic secretion of MMP-9 and VEGF, while inhibition of its expression decreases the induction of these two pro-angiogenic proteins; (10) KSHV activation of CD147 induces P13K/Akt- and MAPK-dependent secretion of VEGF; (D) The effects of CD147 on trophoblastic function; (11) Under progesterone-rich conditions, CD147 regulates MMPs and PLGF during gestation; (E) Regulating the proliferation, anoikis, migration and metastasis of HCCs; (12) Caveolin-1 promotes HCC invasion by up-regulating the glycosylation of CD147; (13) CD147 mediates resistance to anoikis in HCC cells by activating the PI3K/Akt pathway; (14) The key role of GnT–IVa in the migration and metastasis of HCCs involves alteration of the antennary oligosaccharide structures on glycosylated CD147; (F) Regulating the metastasis and chemoresistance of PCa cells; (15) CD147 expression is mediated by the PI3K and MAPK pathways; (16) CD147 KD decreases MCT4 and multi-drug resistance protein-2(Mdrp2) expression and reduces the invasive potential and proliferation of PCa while enhancing docetaxel sensitivity; (17) CD147 KD down-regulates p-Akt and p-Erk, the main signal modulators associated with cell growth and survival; (G) Regulating the migration and metastasis of GCs; (18) The ERK1/2 signaling pathway is involved in CD147-mediated proliferation and invasion of gastric cancer cells; (19) Extracellular Cyp-A stimulates ERK1/2 phosphorylation.
